Colorectal cancer prevention: immune modulation taking the stage
Colorectal cancer prevention: immune modulation taking the stage. Rochelle Fletcher, et al. Biochim Biophys Acta. ;1869(2):138-148. PMC5955808, Figure 1

Development of colorectal cancer is driven by genetic alterations in the APC/β-catenin pathway, leading to aberrant Wnt signaling and formation of hyperplastic cryptic foci and early adenomas. Accumulation of genetic alterations in oncogenes such as KRAS/BRAF and tumor suppressors such as TP53 results in formation of late adenomas and carcinomas. Emerging tumor cells generate mutated neoantigens or tumor associated antigens (TAAs) that can trigger antitumor immune response initiated by dendritic cells (DCs) and mediated by CD8+ T cells, CD4+ T cells, and other immune cells as indicated. This process selects for tumor cell variants that are capable of enduring the attack by the immune system, and also creates an immunosuppressive microenvironment due to activation of the PD-1/PD-L1 and CTLA4 pathways, as well as immunosuppressive cells such as regulatory T cells (Tregs) and myeloid-derived suppressor cells (MDSCs). During this process, antitumor immune response and immunosuppression reach equilibrium, and eventually allow tumor cells to escape from immunosurveillance. Both chemoprevention and immunoprevention modulate antitumor immune response and restore immunosurveillance through various effects on immune cells and effector molecules and pathways

Candidate Homo sapiens genes, from OCR of the figure and alias matching: CD4, CTLA4, APC, KRAS, BRAF, TP53, CTNNB1
